Organism: Homo sapiens

Complexes listed under this subunit:
[this subunit] x2 [PDB; PDB:2ery]
PIK3CA, [this subunit] [PDB; PDB:9b4s]

Subunit: RRAS2